Automatic matches of the figure's words to Homo sapiens gene names (unchecked): MTOR, IGF1R, TSC2, TSC1, MAP3K7, GAL, RHO, TBK1
Automatic matches of the figure's words to Mus musculus gene names (unchecked): Mtor, Igf1r, Tsc2, Tsc1, Map3k7, ras, Gal, Rho, Tbk1

Caption: The roles of the JAK/STAT pathway, PI3K/Akt/mTOR pathway, MAPK pathway, and Hippo-YAP/TAZ pathway in IPF. (A) After interleukins and growth factors bind to the corresponding receptors, they can activate the JAKs coupled to the receptors, and then JAKs can phosphorylate STAT. Homodimerized STAT enters the nucleus and affects gene transcription. (B) Growth factors and cytokines can activate PI3K by binding to receptor-type tyrosine kinases, and then PI3K catalyzes the phosphorylation of PIP2 to PIP3. PIP3 can activate Akt and its downstream mTOR complex (mTORC). PTEN is a negative regulator of the PI3K/Akt/mTOR pathway. TGF-β and Notch are positive regulators of Akt. (C) The MAPK pathway consists of three downstream cascades, the JNK, p38, and ERK pathways. JNK and p38 signaling are activated through a pattern of MAP3K-MAP2K-MAPK signaling cascades, while ERK is activated through the MAP3K-Ras-Raf-MEK-ERK cascade. MK2 is a downstream signaling molecule of p38. Growth factors can activate ERK5, and ERK5 and p90RSK can acetylate Smad, thereby promoting the TGF-β/Smad pathway. (D) The Hippo-YAP/TAZ pathway is involved in pulmonary fibrosis through the integrin pathway, G protein-coupled receptor pathway, and mechanotransduction pathway. ECM force initiates the Hippo-YAP/TAZ pathway with activation of FAK and Rho/ROCK. FAK and Rho/ROCK relieve the inhibition of the transcription factor YAP/TAZ by large tumor suppressor kinase 1 and 2 (LAST1/2) by promoting the growth, stability, and contractibility of F-actin. Different GPCR signaling pathways regulate LAST1/2 activity through the Rho/ROCK/F-actin pathway.
Paper: Targeting Growth Factor and Cytokine Pathways to Treat Idiopathic Pulmonary Fibrosis. Hongbo Ma, et al. Front Pharmacol. 2022;13:918771. PMC9204157, F6
Pathway figure: Targeting Growth Factor and Cytokine Pathways to Treat Idiopathic Pulmonary Fibrosis
